Variant: CHRNA3 mutation
KEGG variant 1136v1, Homo sapiens
Type: Loss of function
Gene: CHRNA3  neuronal acetylcholine receptor subunit alpha-3 isoform 1 precursor

[Variations]
mutations; OmimVar: 118503

[Networks]
Neuroactive ligand signaling (nt06544)

[Diseases]
Autonomic bladder dysfunction with impaired pupillary reflex and secondary CAKUT (H02796)

[References]
Mann N et al. CAKUT and Autonomic Dysfunction Caused by Acetylcholine Receptor Mutations. Am J Hum Genet 105:1286-1293 (2019) doi:10.1016/j.ajhg.2019.10.004
